Scheme of Dbl3 function
Dbl3 drives Cdc42 signaling at the apical margin to regulate junction position and apical differentiation. Ceniz Zihni, et al. J Cell Biol. 2014 Jan 6;204(1):111-127. PMC3882792, F10

Scheme of Dbl3 function. A schematic drawing of an epithelial cell along with the processes regulated by Dbl3: apical differentiation, apical domain size, brush border biogenesis, apical lateral border positioning, and lateral compression. Labeled is also the vertebrate marginal zone immediately apical to the tight junction. Indicated is how Dbl3 is recruited to the apical membrane by ezrin where it becomes enriched at the marginal zone. Dbl3 then activates Cdc42, resulting in stimulation of the Par–Par6–aPKC pathway in a process-specific manner that leads to phosphorylation of Par3 and retention at tight junctions while Par6 and aPKC segregate into the expanding apical membrane.
